Reaction class: C1b-C1y:*-O2x:C1c+C5a-C1y+C1c; C5a-C1c:*-*:C1b+C6a+O5a-C1y+C6a+O1a; O1a-O2x:*-C1y:C1b-C1x
KEGG reaction class RC03302 (atom-type changes at the reaction centre, the different atoms and the matched atoms)

Substrate-product pairs:
* 2-Dehydro-3-deoxy-L-galactonate / 3,6-Anhydro-L-galactonate

Reactions:
* 3,6-Anhydro-L-galactonate <=> 2-Dehydro-3-deoxy-L-galactonate (R10900)

Pathways:
* Pentose and glucuronate interconversions (rn00040)
* Microbial metabolism in diverse environments (rn01120)

Orthologs:
* 3,6-anhydro-L-galactonate cycloisomerase [EC:5.5.1.25] (K20549)
